Lipoprotein biosynthesis (diacylglyceryl transfer) in Streptococcus pyogenes serotype M1

Class: Protein modification

Member: Phosphatidylglycerol--prolipoprotein diacylglyceryl transferase, gene lgt (SPy_0585), UniProt P60965, EC 2.5.1.145
  L-cysteinyl-[prolipoprotein] + a 1,2-diacyl-sn-glycero-3-phospho-(1'-sn-glycerol) = an S-1,2-diacyl-sn-glyceryl-L-cysteinyl-[prolipoprotein] + sn-glycerol 1-phosphate + H(+) [RHEA:56712]
  Location: Cell membrane; Multi-pass membrane protein
  Function: Catalyzes the transfer of the diacylglyceryl group from phosphatidylglycerol to the sulfhydryl group of the N-terminal cysteine of a prolipoprotein, the first step in the formation of mature lipoproteins.
  Evidence for the pathway: by sequence model
